MNXR103851: RE3251

Reaction: (25R)-5beta-cholestane-3alpha,7alpha,12alpha,26-tetrol (MNXM1104088) + H(+) (MNXM1) + O2 (MNXM735438) + NADPH (MNXM738702) = 5beta-cholestane-3alpha,7alpha,12alpha,27,27-pentaol (MNXM163692) + NADP(+) (MNXM5) + H2O (WATER)
Mass and charge balanced.

The same reaction in each source database:
- BiGG RE3251C (RE3251): H2O H2O + Nicotinamide adenine dinucleotide phosphate + 5beta-cholestane-3alpha,7alpha,12alpha,27,27-pentaol = H+ + Nicotinamide adenine dinucleotide phosphate - reduced + O2 O2 + 3alpha,7alpha,12alpha,26-Tetrahydroxy-5beta-cholestane
- BiGG RE3251M (RE3251): H2O H2O + Nicotinamide adenine dinucleotide phosphate + 5beta-cholestane-3alpha,7alpha,12alpha,27,27-pentaol = H+ + Nicotinamide adenine dinucleotide phosphate - reduced + O2 O2 + 3alpha,7alpha,12alpha,26-Tetrahydroxy-5beta-cholestane
